L-glutamate degradation via mesaconate pathway in Fusobacterium nucleatum subsp. nucleatum (strain ATCC 25586 / DSM 15643 / BCRC 10681 / CIP 101130 / JCM 8532 / KCTC 2640 / LMG 13131 / VPI 4355)

Class: Amino-acid degradation

Sub-pathway: acetate and pyruvate from L-glutamate
Step 1 of 4: Glutamate mutase epsilon subunit, gene glmE (FN1855), UniProt Q8RHY5, EC 5.4.99.1
  (2S,3S)-3-methyl-L-aspartate = L-glutamate [RHEA:12857]
  Cofactors: adenosylcob(III)alamin
  Evidence for the pathway: by sequence model
Step 1 of 4: Glutamate mutase sigma subunit, gene glmS (FN1853), UniProt Q8RHY7, EC 5.4.99.1
  (2S,3S)-3-methyl-L-aspartate = L-glutamate [RHEA:12857]
  Cofactors: adenosylcob(III)alamin
  Function: Catalyzes the carbon skeleton rearrangement of L-glutamate to L-threo-3-methylaspartate ((2S,3S)-3-methylaspartate).
  Evidence for the pathway: by sequence model
